A compound

Properties:
Formula: C21H24N2O4
Exact mass: 368.1736
Mol weight: 368.43

Name of this compound: Uncarine C
KEGG compound C17595

Cross-references:
CAS: 5629-60-7
PubChem: 96023940
ChEBI: 81203
KNApSAcK: C00025219
J-GLOBAL: J17.860H
